Trifloxystrobin: biotransformation pathway (enviPath, EAWAG-SOIL)

Under aerobic conditions, trifloxystrobin was very rapidly degraded, with a half-life shorter than a day in any tested soil. The mineralisation to CO2 was wide spread and reached from around 5% to around 65%. Eight metabolites were identified of which four, namely CGA 321113 (EE), NOA 413161 (ZE), CGA 357276 (E) and CO2, were accounted as major metabolites. These major metabolites degraded with different half-lives further. CGA 321113 (EE) degraded only very poorly, with a half-life between 50 and 750 days. NOA 413161 degraded moderately, with a half-life between 30 and 90 days. CGA 357276 degraded moderately further with a half-between 20 and 80 days. Other metabolites, namely NOA 413163, NOA 409480, CGA 357261 and CGA 373466, had as well quit different half-lives. The half-lives were between shorter than 5 hours (CGA 357261) and up to 80 days (NOA 413163).